RNF38 (ring finger protein 38)
Signalling relations curated in SPIKE. Organism: Homo sapiens.

Interacts with: GORASP2 (IP) [PMID 16713569]